Candidate Homo sapiens genes, from OCR of the figure and alias matching: MYLIP, RXRB, COG2, LDLRAP1, RXRA, RXRG, LDLR, PCSK9

Caption: Molecular Pathways of Disease in Familial Hypercholesterolemia (1) The LDL receptor on the surface of hepatocytes binds ApoB-100 of the LDL particle forming a complex. (2) A clathrin-coated pit is formed and the ligand-receptor complex is endocytosed via interactions involving the LDLR Adaptor Protein 1 (LDLRAP1). (3) Inside the hepatocyte, the complex dissociates, the LDLR recycles to the cell membrane, (4) and free cholesterol is used inside the cell. (5) PCSK9 serves as a post-transcriptional inhibitor of LDLR. It is secreted and inhibits LDLR through cell-surface interactions. (6) The presence of an intracellular pathway for PCSK9-mediated LDLR inhibition is still a subject of controversy. (7) In response to decreased cholesterol such as during treatment with statins, Steroid Response Element Binding Protein (SREBP) binds to the Steroid Response Element (SRE) on the DNA and induces the transcription of the LDLR. (8) The sterol-responsive nuclear receptor LXR on the other hand responds to increased intracellular cholesterol inducing the transcription of IDOL, a recently discovered molecule that induces the ubiquitin-mediated degradation of the LDLR. Clouds in the figure refer to genes in which mutations have been associated with increased LDL-C levels.
Paper: Familial Hypercholesterolemia: The Lipids or the Genes?. Akl C Fahed, et al. Nutr Metab (Lond). 2011;8:23-23. PMC3104361, F1
Pathway figure: Molecular Pathways of Disease in Familial Hypercholesterolemia (1) The LDL receptor on the surface of hepatocytes binds ApoB-100 of the LDL particle forming a complex
